RPS6KA1
Organism: Homo sapiens
Identifier: Q15418
Protein name: Ribosomal protein S6 kinase alpha-1

Regulation collected from pathway and interaction resources:
- MAPK1 (Mitogen-activated protein kinase 1) activates RPS6KA1 [CA1, CancerCellMap, Cui2007, ELM, HINT, HPRD, HPRD-phos, InnateDB, IntAct, KEGG-MEDICUS, Kinexus, Macrophage, NCI-PID, NetPath, PhosphoPoint, PhosphoSite, SIGNOR, SPIKE, TCRcuration, Wang, iPTMnet, phosphoELM; PMID 11500364, 8202512, 12832467, 23047924, 25730857, 10922375, 12594221, 23519423, 28740606, 29997244, 33961781, 34591642, 9915826, 12618428, 18212344, 18669648, 18691976, 19651622, 20068231, 9430688, 32814053, 17081983, 17906627, 20385094, 11335727, 11532940, 14966081, 15342917, 8387505, 9687510, 8939914, 10411321, 18988627, 21071413, 23109003, 23331499, 7601337]
- MAPK3 (Mitogen-activated protein kinase 3) activates RPS6KA1 [CancerCellMap, HINT, HPRD, InnateDB, KEGG-MEDICUS, Kinexus, Macrophage, NCI-PID, NetPath, PhosphoSite, SIGNOR, SPIKE, TCRcuration, Wang, phosphoELM; PMID 12832467, 32707033, 9915826, 9430688, 17906627, 11335727, 11532940, 14966081, 15342917, 8387505, 18039929, 10411321, 18988627, 21071413, 23109003, 23331499]
- RPS6KA1 (Ribosomal protein S6 kinase alpha-1) activates RPS6KA1 [HINT, HPRD, HPRD-phos, Kinexus, NetPath, PhosphoSite, SIGNOR, dbPTM, iPTMnet; PMID 22683790, 25730857, 10648825, 12618428, 17192257, 18669648, 18691976, 19651622, 20068231, 9430688, 10480933, 12832467, 7642538, 20048145, 19369195, 19690332]
- MAP3K8 (Mitogen-activated protein kinase kinase kinase 8) acts on RPS6KA1 [HPRD, PhosphoSite, iPTMnet, phosphoELM; PMID 15647351, 21183680, 25855080, 26744526, 26862730, 29290690, 30586719]
- PDPK1 (3-phosphoinositide-dependent protein kinase 1) activates RPS6KA1 [CA1, Cui2007, HPRD, HPRD-phos, Macrophage, PhosphoPoint, PhosphoSite, REACH, SIGNOR, Wang, iPTMnet, phosphoELM; PMID 10480933, 18767875, 20058876, 9430688, 7642538, 17906627, 27028868]
- RPS6KA3 (Ribosomal protein S6 kinase alpha-3) acts on RPS6KA1 [HINT, HPRD, PhosphoPoint, PhosphoSite, Reactome, phosphoELM; PMID 32707033, 33961781, 35271311, 10480933, 7642538, 9430688]
- RPS6KA2 (Ribosomal protein S6 kinase alpha-2) acts on RPS6KA1 [HINT, HPRD, PhosphoPoint, PhosphoSite, Reactome, phosphoELM; PMID 32707033, 33961781, 10480933, 7642538, 9430688]
- PDK1 ([Pyruvate dehydrogenase (acetyl-transferring)] kinase isozyme 1, mitochondrial) activates RPS6KA1 [HPRD, Kinexus, PhosphoSite, REACH, Sparser, Wang, phosphoELM; PMID 10480933, 17192257, 7642538, 16458888]
- MAPK14 (Mitogen-activated protein kinase 14) acts on RPS6KA1 [ELM, NetworKIN; PMID 23047924, 25730857, 17570479]
- MAPK7 (Mitogen-activated protein kinase 7) activates RPS6KA1 [HPRD, NCI-PID, PhosphoSite, SignaLink3, Wang, phosphoELM; PMID 11544482, 16626623, 23331499]
- LTN1 (E3 ubiquitin-protein ligase listerin) inhibits RPS6KA1 [SIGNOR; PMID 29540532]
- PPM1D (Protein phosphatase 1D) acts on RPS6KA1 [Kinexus; PMID 7642538]
- PPP2CA (Serine/threonine-protein phosphatase 2A catalytic subunit alpha isoform) acts on RPS6KA1 [DEPOD; PMID 7623830]
- PPP2CB (Serine/threonine-protein phosphatase 2A catalytic subunit beta isoform) acts on RPS6KA1 [DEPOD; PMID 7623830]
- PRKCA (Protein kinase C alpha type) acts on RPS6KA1 [Kinexus; PMID 9430688]
- RPS6KB1 (Ribosomal protein S6 kinase beta-1) acts on RPS6KA1 [Kinexus; PMID 9430688]
- Signalling regulators without a cited paper, each acts on RPS6KA1: MAPK10, MAPK15, MAPK4, MAPK6, MAPK8, MAPK9, NLK, RPS6KA4, RPS6KA5, RSKR [HPRD, PhosphoSite, phosphoELM]; MAPKAPK2, PRKG2 [iPTMnet]; RPS6KA6 [HPRD, PhosphoSite, Reactome, phosphoELM]
- Signalling regulators without a cited paper, each activates RPS6KA1: NRG1 [Wang]
- ESR2 (Estrogen receptor beta) regulates transcription of RPS6KA1 [PAZAR; PMID 21235772]
- hsa-miR-125b targets the mRNA of RPS6KA1 [miRTarBase; PMID 21643012, 27613090]
- Phosphorylation at Ser221 by PDPK1 [HPRD, KEA, PhosphoSite, REACH, SIGNOR, phosphoELM; PMID 10480933, 18767875, 20058876, 9430688, 7642538, 27028868]; RPS6KA1 [KEA, SIGNOR; PMID 10480933, 7642538, 9430688, 20048145]; PDK1 [KEA, REACH, Sparser; PMID 10480933, 17192257, 7642538, 16458888]; MAPK1 [NCI-PID, SIGNOR; PMID 15342917, 8387505, 9430688]; MAPK3 [NCI-PID, SIGNOR; PMID 15342917, 8387505, 9430688]; RPS6KA3 [KEA; PMID 10480933, 7642538, 9430688]; RPS6KA2 [KEA; PMID 10480933, 7642538, 9430688]; PPM1D [KEA; PMID 7642538]
- Phosphorylation at Thr225 by RPS6KA1 [HPRD, KEA; PMID 17192257, 20068231]
- Phosphorylation at Ser230 by PDPK1 [HPRD, KEA; PMID 10480933, 18767875, 20058876, 9430688, 7642538]; RPS6KA1 [HPRD, KEA, PhosphoSite, phosphoELM; PMID 10480933, 7642538, 9430688]; RPS6KA3 [HPRD, KEA, PhosphoSite, phosphoELM; PMID 10480933, 7642538, 9430688]; RPS6KA2 [HPRD, KEA, PhosphoSite, phosphoELM; PMID 10480933, 7642538, 9430688]; PDK1 [HPRD, PhosphoSite, phosphoELM]; RPS6KA5 [HPRD, PhosphoSite, phosphoELM]; RPS6KA4 [HPRD, PhosphoSite, phosphoELM]; RPS6KA6 [HPRD, PhosphoSite, phosphoELM]; RSKR [HPRD, PhosphoSite, phosphoELM]
- Phosphorylation at Thr234 by RPS6KA1 [HPRD, KEA, PhosphoSite, phosphoELM; PMID 17192257, 20068231]
- Phosphorylation at Thr359 by MAPK1 [HPRD, KEA, NCI-PID, SIGNOR; PMID 18212344, 18669648, 18691976, 19651622, 20068231, 9430688, 17081983, 14966081, 15342917, 8387505]; MAPK3 [KEA, NCI-PID, SIGNOR; PMID 9430688, 14966081, 15342917, 8387505]
- Phosphorylation at Ser363 by MAPK1 [HPRD, KEA, NCI-PID, SIGNOR; PMID 12618428, 18669648, 18691976, 19651622, 20068231, 9430688, 17081983, 14966081, 15342917, 8387505]; MAPK3 [KEA, NCI-PID, SIGNOR; PMID 9430688, 14966081, 15342917, 8387505]; PRKCA [KEA; PMID 9430688]
- Phosphorylation at Thr368 by MAPK1 [HPRD, KEA, PhosphoSite, phosphoELM; PMID 18212344, 18669648, 18691976, 19651622, 20068231, 9430688, 17081983]; MAPK3 [HPRD, PhosphoSite, phosphoELM]; MAPK6 [HPRD, PhosphoSite, phosphoELM]; MAPK4 [HPRD, PhosphoSite, phosphoELM]; MAPK7 [HPRD, PhosphoSite, phosphoELM]; MAPK15 [HPRD, PhosphoSite, phosphoELM]; MAPK8 [HPRD, PhosphoSite, phosphoELM]; MAPK9 [HPRD, PhosphoSite, phosphoELM]; MAPK10 [HPRD, PhosphoSite, phosphoELM]; NLK [HPRD, PhosphoSite, phosphoELM]
- Phosphorylation at Ser372 by MAPK1 [HPRD, KEA, PhosphoSite, phosphoELM; PMID 12618428, 18669648, 18691976, 19651622, 20068231, 9430688, 17081983]; MAPK3 [HPRD, PhosphoSite, phosphoELM]; MAPK6 [HPRD, PhosphoSite, phosphoELM]; MAPK4 [HPRD, PhosphoSite, phosphoELM]; MAPK7 [HPRD, PhosphoSite, phosphoELM]; MAPK15 [HPRD, PhosphoSite, phosphoELM]; MAPK8 [HPRD, PhosphoSite, phosphoELM]; MAPK9 [HPRD, PhosphoSite, phosphoELM]; MAPK10 [HPRD, PhosphoSite, phosphoELM]; NLK [HPRD, PhosphoSite, phosphoELM]
- Phosphorylation at Ser380 by RPS6KA1 [HPRD, KEA, Reactome, Sparser; PMID 10648825, 12618428, 18669648, 18691976, 19651622, 20068231, 9430688, 29802988]; MAPK1 [NCI-PID, SIGNOR; PMID 11335727, 11532940, 15342917, 8387505, 9430688]; MAPK3 [NCI-PID, SIGNOR; PMID 11335727, 11532940, 15342917, 8387505, 9430688]; RPS6KB1 [KEA; PMID 9430688]; MAP3K8 [PhosphoSite]
- Phosphorylation at Ser389 by RPS6KA1 [HPRD, KEA, PhosphoSite, phosphoELM; PMID 10648825, 12618428, 18669648, 18691976, 19651622, 20068231, 9430688]; MAP3K8 [HPRD, PhosphoSite, phosphoELM]
- Phosphorylation at Thr573 by MAPK1 [KEA, NCI-PID, PhosphoSite, SIGNOR; PMID 9430688, 15342917, 8387505, 9687510]; MAPK3 [KEA, NCI-PID, SIGNOR; PMID 9430688, 15342917, 8387505]
- Phosphorylation at Thr577 by RPS6KA1 [HPRD, KEA; PMID 17192257, 18669648]
- Phosphorylation at Thr586 by RPS6KA1 [HPRD, KEA, PhosphoSite, phosphoELM; PMID 17192257, 18669648]
- Phosphorylation at Ser732 by MAPK1 [NCI-PID, SIGNOR; PMID 15342917, 8387505, 9430688]; MAPK3 [NCI-PID, SIGNOR; PMID 15342917, 8387505, 9430688]; RPS6KA1 [KEA; PMID 12832467]
- Binding partners, no direction known: CDC37 [HINT, IntAct; PMID 33961781, 35271311]; HAT1 [Cui2007, Wang]; HSP90AB1 [IntAct, Lit-BM-17; PMID 22939624, 23455922]; KAT7 [Cui2007, Wang]

Intercellular roles and location: intracellular, receptor
SIGNOR pathways: AMPK Signaling; Inhibition of Apoptosis; MTOR Signaling
NetPath pathways: Advanced glycation end-products (AGE/RAGE); B cell receptor (BCR); Brain-derived neurotrophic factor (BDNF); Epidermal growth factor receptor (EGFR); Fibroblast growth factor-1 (FGF1); Interleukin-11 (IL-11); Interleukin-5 (IL-5); Kit Receptor; Leptin; Thyroid-stimulating hormone (TSH)
SignaLink pathways: Receptor tyrosine kinase; T-cell receptor; TNF pathway; WNT